Organism: Methylococcus capsulatus (strain ATCC 33009 / NCIMB 11132 / Bath)

Sub-pathway: phosphatidylethanolamine from CDP-diacylglycerol
Step 2 of 2: Phosphatidylserine decarboxylase proenzyme, gene psd (MCA1409), UniProt Q608T0, EC 4.1.1.65
  a 1,2-diacyl-sn-glycero-3-phospho-L-serine + H(+) = a 1,2-diacyl-sn-glycero-3-phosphoethanolamine + CO2 [RHEA:20828]
  Cofactors: pyruvate
  Location: Cell membrane; Peripheral membrane protein
  Evidence for the pathway: by sequence model

Pathway: phosphatidylethanolamine biosynthesis (phospholipid metabolism) in Methylococcus capsulatus (strain ATCC 33009 / NCIMB 11132 / Bath).
